Reaction catalysed:
- L-arabinitol + NAD(+) = L-xylulose + NADH + H(+)
Rhea reactions: L-arabinitol + NAD(+) = L-xylulose + NADH + H(+) (RHEA:16381)
Cofactors recorded on its proteins: Zn(2+) (7)
Pathways recorded on its proteins:
- Carbohydrate degradation; L-arabinose degradation via L-arabinitol; D-xylulose 5-phosphate from L-arabinose (fungal route) (6)

Swiss-Prot proteins (7 in 7 organisms):
- Aspergillus niger (strain ATCC MYA-4892 / CBS 513.88 / FGSC A1513): ladA (A2QAC0)
- Aspergillus oryzae (Yellow koji mold): ladA (Q763T4)
- Aureobasidium melanogenum (Aureobasidium pullulans var. melanogenum): A0A385XI11
- Neurospora crassa (strain ATCC 24698 / 74-OR23-1A / CBS 708.71 / DSM 1257 / FGSC 987): ard-1 (Q7SI09)
- Penicillium rubens (strain ATCC 28089 / DSM 1075 / NRRL 1951 / Wisconsin 54-1255) (Penicillium chrysogenum): lad1 (B6HI95)
- Rasamsonia emersonii (Thermophilic fungus) (Talaromyces emersonii): lad (C5J3R8)
- Trichoderma reesei (Filamentous fungus) (Hypocrea jecorina): lad1 (Q96V44)

This is EC 1.1.1.12, L-arabinitol 4-dehydrogenase.
Class: Oxidoreductases (EC 1.-.-.-) > Acting on the CH-OH group of donors (EC 1.1.-.-) > With NAD(+) or NADP(+) as acceptor (EC 1.1.1.-)
